Fungal cell wall: An underexploited target for antifungal therapies
Fungal cell wall: An underexploited target for antifungal therapies. Chibuike Ibe, et al. PLoS Pathog. 2021 Apr;17(4):e1009470. PMC8061829, F1

A model illustrating cell wall architecture and antifungal agents targeting specific components of the cell wall (A). Several antifungal agents are available that target the cell wall, but only the echinocandins have been licenced for the treatment of fungal infections; research into β-1,6-glucan inhibitor has been relatively unsuccessful. Cell wall integrity pathway leading to caspofungin drug tolerance (B). The Pkc pathway is activated in response to damage to the cell wall caused by inhibition of β-1,3-glucan synthesis by echinocandins. The signal that cell wall is weakened is transduced by membrane-bound mechanosensors such as members of the Wsc family, to activate Rho1. Rho1 activates Pkc1 which in turn activates the downstream MAP kinase cascade leading to the phosphorylation of Mkc1. A number of transcription factors are then activated including Cas5 and Rlm1 that switch on the expression of genes involved in cell wall construction and remodelling. The calcium signalling pathway is involved in cell wall salvage response. The pathway is activated by Ca2+ that enters the cell through membrane-localised channels or is released from intracellular stores. Ca2+ binds to and activates calmodulin (Cmd1). Cmd1 activates the phosphatase calcineurin, which is made up of 2 subunits Cna1 and Cnb1. Calcineurin dephosphorylates the transcription factor Crz1. Crz1 then moves into the nucleus and induces the expression of genes through binding to CDREs within their promoter sequences. The calcium signalling pathway regulates CHS genes. CDREs, calcium-dependent response elements; CWPGs, cell wall protein genes; GPI, glycosylphosphatidylinositol.

Text mining of the figure suggests these Homo sapiens genes: GPI, CA1, CNA1, C7
